Left side:
- (E)-sinapyl alcohol [trans-sinapyl alcohol]: CHEBI:64557; formula C11H14O4, charge 0; SMILES COc1cc(/C=C/CO)cc(OC)c1O
- UDP-alpha-D-glucose [UDP-α-D-glucose(2−)]: CHEBI:58885; formula C15H22N2O17P2, charge -2; SMILES O=c1ccn([C@@H]2O[C@H](COP(=O)([O-])OP(=O)([O-])O[C@H]3O[C@H](CO)[C@@H](O)[C@H](O)[C@H]3O)[C@@H](O)[C@H]2O)c(=O)[nH]1
Right side:
- 4-O-(beta-D-glucosyl)-trans-4-sinapoyl alcohol [syringin]: CHEBI:9380; formula C17H24O9, charge 0; SMILES COc1cc(/C=C/CO)cc(OC)c1O[C@@H]1O[C@H](CO)[C@@H](O)[C@H](O)[C@H]1O
- UDP [UDP(3−)]: CHEBI:58223; formula C9H11N2O12P2, charge -3; SMILES O=c1ccn([C@@H]2O[C@H](COP(=O)([O-])OP(=O)([O-])[O-])[C@@H](O)[C@H]2O)c(=O)[nH]1
- H(+) [hydron]: CHEBI:15378; formula H, charge 1; SMILES [H+]
Reaction SMILES (left to right): COC1=CC(/C=C/CO)=CC(OC)=C1O.O=C1C=CN([C@@H]2O[C@H](COP(=O)([O-])OP(=O)([O-])O[C@H]3O[C@H](CO)[C@@H](O)[C@H](O)[C@H]3O)[C@@H](O)[C@H]2O)C(=O)N1>>COC1=CC(/C=C/CO)=CC(OC)=C1O[C@@H]1O[C@H](CO)[C@@H](O)[C@H](O)[C@H]1O.O=C1C=CN([C@@H]2O[C@H](COP(=O)([O-])OP(=O)([O-])[O-])[C@@H](O)[C@H]2O)C(=O)N1.[H+]
Status: approved, chemically balanced.

Enzymes curated in Swiss-Prot (2 proteins, 1 organisms):
- Arabidopsis thaliana (Mouse-ear cress): UGT72E3, UDP-glycosyltransferase 72E3 (O81498; experimental; PMID:11042211, PMID:15907484, PMID:24667164); UGT72E2, UDP-glycosyltransferase 72E2 (Q9LVR1; experimental; PMID:11042211, PMID:12721858, PMID:15907484, PMID:16995900, PMID:21149736, PMID:24667164)

Literature: PMID:11042211

These participants make up RHEA:57460: (E)-sinapyl alcohol + UDP-alpha-D-glucose = 4-O-(beta-D-glucosyl)-trans-4-sinapoyl alcohol + UDP + H(+)
